Reaction: H(+) [side 1] + ADP [side 1] + folate [side 2] + phosphate [side 1] = ATP [side 1] + folate [side 1] + H2O [side 1]
Mass and charge balanced. Transport between compartments.
Compounds:
- H(+) (MNXM1; mnx:PROTON), H, charge 1, SMILES [H+]
- ADP (MNXM40333; chebi:456216), C10H12N5O10P2, charge -3, SMILES NC1=NC=NC2=C1N=CN2[C@@H]1O[C@H](COP(=O)([O-])OP(=O)([O-])[O-])[C@@H](O)[C@H]1O
- folate (MNXM617; chebi:62501), C19H17N7O6, charge -2, SMILES NC1=NC2=C(N=C(CNC3=CC=C(C(=O)N[C@@H](CCC(=O)[O-])C(=O)[O-])C=C3)C=N2)C(=O)N1
- phosphate (MNXM9; chebi:43474), HO4P, charge -2, SMILES [H]OP(=O)([O-])[O-]
- ATP (MNXM3; chebi:30616), C10H12N5O13P3, charge -4, SMILES NC1=NC=NC2=C1N=CN2[C@@H]1O[C@H](COP(=O)([O-])OP(=O)([O-])OP(=O)([O-])[O-])[C@@H](O)[C@H]1O
- H2O (WATER; mnx:WATER), H2O, charge 0, SMILES [H]O[H]

The same reaction in each source database:
- BiGG: ADP C10H12N5O10P2 [cytosol] + H+ [cytosol] + Phosphate [cytosol] + Folate [extracellular] = ATP C10H12N5O13P3 [cytosol] + H2O H2O [cytosol] + Folate [cytosol]
- VMH: Water [cytosol] + ATP [cytosol] + Folate [cytosol] => h [cytosol] + ADP [cytosol] + hydrogenphosphate [cytosol] + Folate [extracellular]
- VMH: Water [cytosol] + ATP [cytosol] + Folate [cytosol] => h [cytosol] + ADP [cytosol] + hydrogenphosphate [cytosol] + Folate [periplasm]

Names: Folate Transport by ABCa11

Source identifiers: BiGG FOLABCCte, VMH FOLABCCte, VMH FOLABCCtepp
MetaNetX MNXR157457
